Organism: Burkholderia orbicola (strain MC0-3)

Sub-pathway: succinate from succinyl-CoA (ligase route)
Step 1 of 1: Succinate--CoA ligase [ADP-forming] subunit beta, gene sucC (Bcenmc03_2678), UniProt B1JY14, EC 6.2.1.5
  succinyl-CoA + ADP + phosphate => succinate + ATP + CoA [RHEA:17661]
  succinyl-CoA + GDP + phosphate => GTP + succinate + CoA [RHEA:22120]
  Cofactors: Mg(2+)
  Evidence for the pathway: by sequence model

Pathway: tricarboxylic acid cycle (carbohydrate metabolism) in Burkholderia orbicola (strain MC0-3).
